Collagen type XIII trimer
Organism: Mus musculus
Complex Portal accession: CPX-2980
Also called: Type XIII collagen
Assembly: Homotrimer.

Nonfibrillar collagen that has been detected at low levels in all connective tissue-producing cells so may serve a general function in connective tissues. Collagen XIII contains a transmembrane domain and the protein has been localized to the plasma membrane. Binds heparin.

Properties: Triple-helices consisting of about 1000 amino acids per chain forming a coiled coil structure. Each polypeptide forms a left-handed helix in which every third residue, glycine, comes into the centre of the superhelix.

Gene Ontology: extracellular matrix structural constituent (GO:0005201); collagen type XIII trimer (GO:0005600); heparin binding (GO:0008201)

Components:
Col13a1 (Collagen alpha-1(XIII) chain, UniProt Q9R1N9), 3 copies

Evidence: biological system reconstruction evidence based on inference from background scientific knowledge used in manual assertion (ECO:0005547)
References: PMID 1916105, PMID 17876790